# Prostaglandin E2 receptor EP1 subtype  PTGER1 (Prostaglandin E2 receptor EP1 subtype, PTGER1, UniProt P34995)

Organism: Homo sapiens

## Function
Receptor for prostaglandin E2 (PGE2). The activity of this receptor is mediated by G(q) proteins which activate a phosphatidylinositol-calcium second messenger system. May play a role as an important modulator of renal function. Implicated the smooth muscle contractile response to PGE2 in various tissues

## Reactions it takes part in
Prostaglandin E2 => Prostaglandin E2 receptor EP1 subtype  PTGER1